A glycan

## Properties
* Mass: 606.5
* Composition: (Araf)2 (Man)2

Name of this glycan: (Araf)2 (Man)2
KEGG glycan G10171

## Cross-references
* CCSD
* GlyTouCan: G92691BV
* JCGGDB: JCGG-STR001615
